Ligand: GAD1
Organism: Homo sapiens
Protein name: Glutamate decarboxylase 1

Receptors in cell-cell communication lists:
GRM4 (Metabotropic glutamate receptor 4): listed by CellTalkDB, HPMR (via LIANA), LIANA consensus, LRdb, NicheNet v1, NicheNet v2, OmniPath ligrecextra, iTALK; stimulation; PMID 32196115, 1780024